SBML model, repository sybila/biodivine-boolean-models: T-LGL Survival Network 2008 (part 1 of 2)

Publication: PMID 18852469

T cell large granular lymphocyte (T-LGL) leukemia features a clonal expansion of antigen-primed, competent, cytotoxic T lymphocytes (CTL). To systematically understand signaling components that determine the survival of CTL in T-LGL leukemia, we constructed a T-LGL survival signaling network by integrating the signaling pathways involved in normal CTL activation and the known deregulations of survival signaling in leukemic T-LGL. This network was subsequently translated into a predictive, discrete, dynamic model. Our model suggests that the persistence of IL-15 and PDGF is sufficient to reproduce all known deregulations in leukemic T-LGL. This finding leads to the following predictions: (i) Inhibiting PDGF signaling induces apoptosis in leukemic T-LGL. (ii) Sphingosine kinase 1 and NF?B are essential for the long-term survival of CTL in T-LGL leukemia. (iii) NF?B functions downstream of PI3K and prevents apoptosis through maintaining the expression of myeloid cell leukemia sequence 1. (iv) T box expressed in T cells (T-bet) should be constitutively activated concurrently with NF?B activation to reproduce the leukemic T-LGL phenotype. We validated these predictions experimentally. Our study provides a model describing the signaling network involved in maintaining the long-term survival of competent CTL in humans. The model will be useful in identifying potential therapeutic targets for T-LGL leukemia and generating long-term competent CTL necessary for tumor and cancer vaccine development.

Compartments: extracellular; cytosol

Species
- IL15: symbol S_4; in extracellular; fixed. External activator in the 2008 T-LGL Survival Signaling Network
- CD45: symbol S_13; in extracellular; fixed. Protein Tyrosine Phosphatase, receptor type, C UniProt ID: P08575
- TAX: symbol S_14; in extracellular; fixed. External activator in the 2008 T-LGL Survival Signaling Network
- IFN: symbol S_31; in extracellular; fixed. External Activator in the 2008 T-LGL Survival Signaling Network
- PDGF: symbol S_37; in extracellular; fixed. External activator in the 2008 T-LGL Survival Signaling Network
- Stimuli2: symbol S_47; in extracellular; fixed. External activator in the 2008 T-LGL Survival Signaling Network
- Stimuli: symbol S_51; in extracellular; fixed. External activator in the 2008 T-LGL Survival Signaling Network
- BclxL: symbol S_1; in cytosol; initial 0; levels 0-1. Bcl-2-like protein 1 (BCL2L1) UniProt Accession ID: Q07817 B-cell CLL/lymphoma2 (BCL2) UniProt Accession ID: P10415
- SMAD: symbol S_2; in cytosol; initial 0; levels 0-1. small mothers against decapentaplegic 2 UniProt AccessionID: Q15796
- SPHK1: symbol S_3; in cytosol; initial 0; levels 0-1. sphingosine kinase 1 UniProt AccessionID: Q9NYA1 Fore more info: http://www.ncbi.nlm.nih.gov/mesh/67022648
- Ceramide: symbol S_5; in cytosol; initial 0; levels 0-1. Ceramide, a small molecule for more info: http://www.ncbi.nlm.nih.gov/mesh/68002518
- CTLA4: symbol S_6; in cytosol; initial 0; levels 0-1. cytotoxic T-lymphocyte-associated protein 4 UniProt AccessionID: P16410 Gene Name: CTLA4
- TCR: symbol S_7; in cytosol; initial 0; levels 0-1. Zeta-chain (TCR) associated protein kinase 70kDa [Homo sapiens(human)]
- PI3K: symbol S_8; in cytosol; initial 0; levels 0-1. PIK3CA = phosphoinositide-3-kinase, catalytic, alpha polypeptide UniProt ID: P42336
- Proliferation: symbol S_9; in cytosol; initial 0; levels 0-1. Cell Event [1]
- IL2RB: symbol S_10; in cytosol; initial 0; levels 0-1. Formation of the interleukin 2 low affinity receptor complex with interleukin 2 receptor, beta, gamma, also response to interleukin 15 UniProt Accession ID: P14784
- sFas: symbol S_11; in cytosol; initial 0; levels 0-1. Fas (TNF receptor superfamily, member 6)
- SOCS: symbol S_12; in cytosol; initial 0; levels 0-1. Cytokine inducible SH2-containing protein [Homo sapiens (human)]
- P2: symbol S_15; in cytosol; initial 0; levels 0-1. T cell activation signal stimulation
- FYN: symbol S_16; in cytosol; initial 0; levels 0-1. FYN oncogene related to SRC, FGR, YES
- RAS: symbol S_17; in cytosol; initial 0; levels 0-1. Raspberry Ras-like protein 2 (RAS) UniProt ID: P04388 Gene Name: ras
- S1P: symbol S_18; in cytosol; initial 0; levels 0-1. Sphingosine-1-phosphate PubChem ID: 5283560
- TPL2: symbol S_19; in cytosol; initial 0; levels 0-1. Mitogen-activated protein kinase kinase kinase 8 [Homo sapiens (human)] UniProt Accession ID: P41279
- BID: symbol S_20; in cytosol; initial 0; levels 0-1. BH3 interacting domain death agonist [Homo sapiens (human)] UniProt Accession ID: P55957
- GPCR: symbol S_21; in cytosol; initial 0; levels 0-1. G protein coupled receptors (mouse) UniProt AccessionID: P35413
- FasT: symbol S_22; in cytosol; initial 0; levels 0-1. transcript of Fas (TNF receptor superfamily, member 6)
- Caspase: symbol S_23; in cytosol; initial 0; levels 0-1. Caspase3, Apoptosis cysteine related peptidase UniProt Accession ID: P42574
- MEK: symbol S_24; in cytosol; initial 0; levels 0-1. mitogen-activated protein kinase kinase 1 MAP2K5: UniProt Accession ID: Q13163 MAP2K6: UniProt Accession ID: P52564 MAP2K3: UniProt Accession ID: P467
- IFNGT: symbol S_25; in cytosol; initial 0; levels 0-1. transcript of interferon, gamma
- JAK: symbol S_26; in cytosol; initial 0; levels 0-1. Janus kinase 1 (a protein tyrosine kinase) UniProt AccessionID: P23458 Janus kinase 2 (a protein tyrosine kinase) UniProt AccessionI
- A20: symbol S_27; in cytosol; initial 0; levels 0-1. Tumor necrosis factor, alpha-induced protein 3 UniProt Accession ID: P21580
- Fas: symbol S_28; in cytosol; initial 0; levels 0-1. Fas (TNF receptor superfamily, member 6) Uniprot ID: P25445
- IL2RBT: symbol S_29; in cytosol; initial 0; levels 0-1. transcript of interleukin 2 receptor, beta; presence of the interleukin 2 low affinity receptor complex; also response to interleukin 15
- GZMB: symbol S_30; in cytosol; initial 0; levels 0-1. Granzyme B (granzyme 2, cytotoxic T-lymphocyte-associated serine esterase 1) [Homo sapiens (human)]
- PLCG1: symbol S_32; in cytosol; initial 0; levels 0-1. Phospholipase C, gamma 1 UniProt Accession ID: Q4LE43
- Apoptosis: symbol S_33; in cytosol; initial 0; levels 0-1. Cell death
- IL2: symbol S_34; in cytosol; initial 0; levels 0-1. Interleukin 2 [Homo sapiens (human)]
- IL2RAT: symbol S_35; in cytosol; initial 0; levels 0-1. transcript of interleukin 2 recoptor, alpha
- ERK: symbol S_36; in cytosol; initial 0; levels 0-1. From the paper [1]: MAPK1 = mitogen-activated protein kinase 1 UniProt ID: P28482 Gene Name: MAPK1 Gene ID: 5594 MAPK3 = mitogen-activated protein kinase 3
- IFNG: symbol S_38; in cytosol; initial 0; levels 0-1. Interferon, gamma [Homo sapiens(human)] UniProt Accession ID: P01579 Gene
- NFKB: symbol S_39; in cytosol; initial 0; levels 0-1. nuclear factor of kappa light polypeptide gene enhancer in B-cells 1 & RELA
- FLIP: symbol S_40; in cytosol; initial 0; levels 0-1. FLICE inhibitory protein/ CASP8 and FADD-like apoptosis regulator For more info:
- TRADD: symbol S_41; in cytosol; initial 0; levels 0-1. TNFRSF1A-associated via death domain [Homo sapiens (human)]
- Cytoskeleton_signaling: symbol S_42; in cytosol; initial 0; levels 0-1. Indication of the cellular activities
- IAP: symbol S_43; in cytosol; initial 0; levels 0-1. baculoviral IAP repeat-containing 2 (BIRC2) UniProt Accession ID: Q13490 baculoviral IAP repeat-containing 3 (BIRC3) UniProt Accession ID: Q13489 baculoviral IAP repeat-containing 4 (BIRC4)
- NFAT: symbol S_44; in cytosol; initial 0; levels 0-1. nuclear factor of activated T-cells, cytoplasmic, calcineurin-dependent (NFAT homolog)
- TNF: symbol S_45; in cytosol; initial 0; levels 0-1. tumor necrosis factor (TNF superfamily, member 2) UniProt Accession ID: P01375
- CREB: symbol S_46; in cytosol; initial 0; levels 0-1. cAMP responsive element binding protein 1 Cyclic AMP-responsive element-binding protein 1 UniProt ID: P16220 Gene Name: CREB1
- MCL1: symbol S_48; in cytosol; initial 0; levels 0-1. myeloid cell leukemia sequence 1 (BCL2-related) UniProt AccessionID: Q07820 For more info:
- RANTES: symbol S_49; in cytosol; initial 0; levels 0-1. CCL5 chemokine (C-C motif) ligand 5 RANTES Overexpression; elevation in patient sera 9 UniProt AccessionID: P13501 CCL3 chemokine (C-C motif) ligand 3 MIP-1-alp
- ZAP70: symbol S_50; in cytosol; initial 0; levels 0-1. zeta-chain (TCR) associated protein kinase 70kDa
- GRB2: symbol S_52; in cytosol; initial 0; levels 0-1. Growth factor receptor-bound protein 2 UniProt ID: P62993 Gene Name: GRB2 Gene ID: 2885